IGHD: pathway-derived functional interactions
Reactome functional interaction network. Organism: Homo sapiens.

IGHD acts on and is acted on by [catalysis, same complex, shared input] BLNK, BTK, CD79A, CD79B, GRB2, IGHV, IGHV1-2, IGHV1-46, IGHV1-69, IGHV2-5, IGHV2-70, IGHV3-11, IGHV3-13, IGHV3-23, IGHV3-30, IGHV3-33, IGHV3-48, IGHV3-53, IGHV3-7, IGHV3-9, IGHV4-34, IGHV4-39, IGHV4-59, IGHV7-81, IGKC, IGKV1-12, IGKV1-16, IGKV1-17, IGKV1-33, IGKV1-39, IGKV1-5, IGKV1D-12, IGKV1D-16, IGKV2-29, IGKV2-30, IGKV2D-28, IGKV2D-30, IGKV2D-40, IGKV3-11, IGKV3-15, IGKV3-20, IGKV3D-20, IGKV4-1, IGKV5-2, IGLC1, IGLC2, IGLC3, IGLC6, IGLC7, IGLV, IGLV1-40, IGLV1-44, IGLV1-47, IGLV1-51, IGLV2-11, IGLV2-14, IGLV2-23, IGLV2-8, IGLV3-1, IGLV3-19, IGLV3-21, IGLV3-25, IGLV3-27, IGLV6-57, IGLV7-43, NCK1, PLCG2, SH3KBP1, SOS1, VAV1.
IGHD acts on and is acted on by [catalysis, shared input] IGHM.
IGHD inhibits (-) and is acted on by [catalysis, inhibition] BLK, FYN, LYN.
IGHD is acted on by [catalysis, inhibition, same complex, shared input] SYK.
IGHD is functionally linked, without direction, to [same complex, same reaction, shared input] CD22, PTPN6.